Organism: Homo sapiens

Regulation collected from pathway and interaction resources:
FOXA2 (Hepatocyte nuclear factor 3-beta) induces transcription of [this gene product] [ExTRI, GOA, Pavlidis2021; PMID 20849957, 23254923, 24431302]
Binding partners, no direction known: FAM9B [HuRI, IntAct; PMID 25416956, 31515488]; TCF12 [HINT, HuRI; PMID 33961781]; TCF4 [HINT, HuRI, IntAct; PMID 33961781, 25416956]

Intercellular roles and location: intracellular

Target: FERD3L
Identifier: Q96RJ6
Protein name: Fer3-like protein